MNXR120545: reaction in the MetaNetX namespace

Reaction: 4-hydroxy-3-(hydroxymethyl)-benzoate (MNXM164299) + NADP(+) (MNXM5) + H2O (WATER) = 4-hydroxy-3-methylbenzoic acid (MNXM37493) + O2 (MNXM735438) + NADPH (MNXM738702)
Mass and charge balanced.
EC numbers: 1.14.13.M11

The same reaction in each source database:
- MetaCyc RXN-16971: 4-hydroxy-3-methylbenzoate + dioxygen + NADPH + H+ => 4-hydroxy-3-(hydroxymethyl)-benzoate + NADP+ + H2O
- ModelSEED rxn40810: NADPH + O2 + H+ + 4-hydroxy-3-methylbenzoate = H2O + NADP + 4-hydroxy-3-(hydroxymethyl)-benzoate
